Poly(A) RNA polymerase, mitochondrial (gene MTPAP, UniProt Q9NVV4, HMDBP11871, locus 10p11.23); also called PAP, PAP-associated domain-containing protein 1, Polynucleotide adenylyltransferase, Terminal uridylyltransferase 1, mtPAP, TUTase 1

Organism: Homo sapiens
EC: 2.7.7.19
Specific function: Polymerase that creates the 3' poly(A) tail of mitochondrial transcripts. Can use all four nucleotides, but has higher activity with ATP and UTP (in vitro). Plays a role in replication-dependent histone mRNA degradation. May be involved in the terminal uridylation of mature histone mRNAs before their degradation is initiated. Might be responsible for the creation of some UAA stop codons which are not encoded in mtDNA.

Associated metabolites:
Adenosine triphosphate; Pyrophosphate

Gene Ontology:
Biological process: mRNA polyadenylation; histone mRNA catabolic process; transcription, DNA-dependent; cell death
Cellular component: Golgi apparatus; mitochondrion; nucleus; plasma membrane
Molecular function: magnesium ion binding; UTP binding; polynucleotide adenylyltransferase activity; ATP binding; RNA binding; manganese ion binding